Pathway figure: Chronic Rhinosinusitis, S. aureus Biofilm and Secreted Products, Inflammatory Responses, and Disease Severity
Paper: Chronic Rhinosinusitis, S. aureus Biofilm and Secreted Products, Inflammatory Responses, and Disease Severity. Gohar Shaghayegh, et al. Biomedicines. 2022 Jun;10(6):1362. PMC9220248, F2
Automatic matches of the figure's words to Homo sapiens gene names (unchecked): TSLP, IL25, IL33, PLG

Caption: Mechanism of type 2 inflammation in patients with chronic rhinosinusitis with nasal polyps (CRSwNP). The dysregulated epithelial barrier results in an enhanced exposure to inhaled pathogens and allergens. In response to environmental stimuli, epithelial cells secrete inflammatory mediators, such as TSLP, IL-25, and IL-33, thus promoting the development of the type 2 immune response. In this pathway, naïve T cells (Th0) differentiate into Th2 cells, leading to the secretion of IL-4, IL-5, and IL-13. Innate immune cells, including ILC2, eosinophils, and mast cells, are activated and release type 2 cytokines that further perpetuate the ongoing inflammatory response and specific granule proteins that contribute to tissue injury. B cells and activated plasma cells are also increased, thus contributing to the enhanced local generation of antibodies. Type 2 cytokines can result in decreased tissue plasminogen activator and increased FXIIIA levels, which, in a state of an increased vascular leak, can lead to enhanced fibrin cross-linking and deposition within nasal polyps. In a type 2 inflammatory pathway with a general lack of regulatory T cells function, IL-5 triggers eosinophilia, and IL-4 and IL-13 are responsible for local IgE production by B cells. Furthermore, IL-4 and IL-13 lead to goblet cells hyperplasia and excess mucus production.
